Pathway figure: TCDD induced HIF-1A molecular signaling
Paper: TCDD Induces the Hypoxia-Inducible Factor (HIF)-1α Regulatory Pathway in Human Trophoblastic JAR Cells. Tien-Ling Liao, et al. Int J Mol Sci. 2014 Oct;15(10):17733-17750. PMC4227186, F6
Automatic matches of the figure's words to Homo sapiens gene names (unchecked): AHR, ARNT, VEGFA, PIGF, TFAM, UCP2

Caption: Schematic diagram of the TCDD induced HIF-1α molecular signaling. TCDD induced HIF-1α stabilization via the AhR or ROS-dependent activation of the PI3K/Akt pathway. A significant increase in invasion, MMP9 activity, and VEGF and PlGF gene expression was found in the TCDD-treated cells. Furthermore, down regulation of metabolic regulators PPARγ and PGC-1α was involved in the TCDD-induced insults. TFAM and UCP2, downstream targets of PGC1α, were concurrently suppressed and may lead to mitochondrial dysfunction. Taken together, our results indicate that an activated HIF-1α pathway, elicited oxidative stress, and induced metabolic stress contribute to TCDD-induced trophoblastic toxicity.
